Caption: Cholesterol (ergosterol in fungi) synthesis requires more than 20 enzymes and is controlled by negative feedback. The biosynthetic pathway is outlined inside the box showing key intermediates and regulated enzymes. Upon sterol depletion, transcription of sterol synthesis enzymes is activated by sterol-regulated transcription factors, SREBP in mammals, Sre1 in S. pombe, and Upc2 and Ecm22 in S. cerevisiae. In sterol-rich conditions, the end product reduces biosynthesis by inhibiting transcription factor activity. In S. pombe, low oxygen additionally activates Sre1 and sterol enzymes. In mammalian cells, two enzymes, 3-hydroxymethyl-3-methylglutaryl-coenzyme A reductase (HMGR) and squalene monooxygenase (SM) are subject to sterol-dependent degradation. HMGR catalyzes the synthesis of mevalonate from HMG-CoA and is degraded by ERAD in response to 24,25-dihydrolanosterol and an isoprenoid derived from mevalonate. SM catalyzes the first oxygenation reaction of the pathway and is regulated by cholesterol-dependent proteasomal degradation.
Paper: Regulation of lipid metabolism: a tale of two yeasts. Sumana Raychaudhuri, et al. Curr Opin Cell Biol. ;24(4):502-508. PMC4339016, Figure 2
Pathway figure: Regulation of lipid metabolism: a tale of two yeasts
